Text mining of the figure suggests these Homo sapiens genes: FOS, MC4R, RNF157, TAFA2, ATRNL1, ANKRD46, HNRNPU, HYOU1, DEFB135
Text mining of the figure suggests these Mus musculus genes: Fos, Mc4r, Rnf157, Tafa2, Atrnl1, Ankrd46, Hnrnpu, Hyou1

Caption: Ingenuity pathway analysis-generated network for hippocampal proteins. Parameters were set for a 1.5-fold change and a p-value < 0.05. The complete dataset contained 5,468 proteins; only 7 proteins fell within the criteria. In this diagram, green represents downregulated expression, and gray is either undefined or there is not enough information to be confident in determining its regulatory characteristics. Fx represents the function (N=6 per treatment)
Paper: Implications of cyclophosphamide, methotrexate, and 5-fluorouracil chemotherapy on hippocampal-dependent cognition and gut microbiome. Christa Corley, et al. Front Microbiomes. 2025;4(NA). PMC12981425, F4
Pathway figure: Ingenuity pathway analysis-generated network for hippocampal proteins
